Illustration of the framework
A Module-Level Polygenic Risk Score-Based NetWAS Framework for Identifying AD Genetic Modules Mediated by Amygdala: An ADNI Study. Haoran Luo, et al. Int J Mol Sci. 2025 Jul;26(13). PMC12249635, F5

Illustration of the framework. (a) Amygdala grey matter density (GMD) and genotyping data from the ADNI cohort are used to conduct GWAS analysis. Tissue-free PPI network is obtained from the iRefIndex database. Summary statistics from two AD meta-GWAS are collected for AD-module identification. (b) Amygdala-specific PPI network is constructed by assigning GWAS results of amygdala GMD to the iRefIndex PPI network. (c) Amygdala modules are identified through hierarchical network analysis of the amygdala-specific PPI network. (d) Module-level polygenic risk score (MPRS) is calculated for each amygdala module by integrating the ADNI genotyping data and AD meta-GWAS statistics. Modules that exhibit significantly different MPRS between AD and control groups were identified as AD-relevant modules (ADMs). (e) Functional annotation of the ADMs evaluates their specificity to the amygdala, sensitivity to AD and its progression, pathological pathway via the mediation effect of the amygdala, and the functional relevance of module genes
